G1/S DNA Damage Checkpoints

Organism: Homo sapiens
Source: Reactome R-HSA-69615

When a DNA damage occurs during G1 phase of the cell cycle, it activates a G1/S DNA damage checkpoint that pauses the cell cycle to allow time for DNA repair (reviewed in Shackelford et al. 1999, Poon 2016). In the G1 phase there are two types of DNA damage responses, the p53-dependent and the p53-independent pathways. The p53-dependent responses inhibit CDKs through the upregulation of genes encoding cyclin-dependent kinase inhibitors (CKIs) mediated by the TP53 transcription factor (reviewed in Shackelford et al. 1999, Poon 2016), whereas the p53-independent mechanisms inhibit CDKs through the inhibitory T14 and Y15 phosphorylation of CDK2 (reviewed in Shackelford et al. 1999). Failure of DNA damage checkpoints in G1 leads to mutagenic replication of damaged templates and other replication defects.
Evidence (PubMed): 10229703, 26254915

Part of: Cell Cycle Checkpoints
Sub-pathways:
- p53-Independent G1/S DNA Damage Checkpoint
- p53-Dependent G1/S DNA damage checkpoint

Genes (sub-pathways included) (67): ADRM1, ATM, BTRC, CCNA1, CCNA2, CCNE1, CCNE2, CDC25A, CDK2, CDKN1A, CDKN1B, CDKN2A, CHEK1, CHEK2, COP1, CSNK1A1, CSNK1E, CUL1, FBXW11, GSK3B, MAPK11, MAPK14, MDM2, MDM4, NEK11, PCBP4, PHF20, PLK3, PSMA1, PSMA2, PSMA3, PSMA4, PSMA5, PSMA6, PSMA7, PSMB1, PSMB2, PSMB3, PSMB4, PSMB5, PSMB6, PSMB7, PSMC1, PSMC2, PSMC3, PSMC4, PSMC5, PSMC6, PSMD1, PSMD11, PSMD12, PSMD13, PSMD14, PSMD2, PSMD3, PSMD6, PSMD7, PSMD8, RBX1, RPS27A, SEM1, SKP1, TP53, UBA52, UBB, UBC, ZNF385A